Organism: Homo sapiens
Source: CORUM
Cell line: T47D cells
Purification: coimmunoprecipitation
Reference: PMID 17038317

Subunits (4):
- CDC42 (cell division cycle 42): Cell division control protein 42 homolog
- TNK2 (tyrosine kinase non receptor 2): Activated CDC42 kinase 1
- CRK (CRK proto-oncogene, adaptor protein): Adapter molecule crk
- BCAR1 (BCAR1 scaffold protein, Cas family member): Breast cancer anti-estrogen resistance protein 1

Complex: ACK1 signaling complex
CDC42, ACK1, p130Cas, and CRK form a collagen-regulated signaling complex. The interaction of Ack1 and p130Cas relies on SH3 and Proline-rich domains. ACK1 not only associated with p130Casbut also induced its phosphorylation.
Synonyms: CDC42-ACK1-p130Cas-CRK collagen-regulated signaling complex
Functions: signaling
